zeb1b (ZFIN:ZDB-GENE-010621-1)
Organism: Danio rerio
Type: Gene Ontology causal activity model

Annotated activities:
- zeb1b acts causally upstream of or within gastrulation [mutant phenotype: PMID 20036349]
- zeb1b acts causally upstream of or within regulation of cell motility [genetic interaction: PMID 22705393]
- zeb1b acts causally upstream of or within regulation of gastrulation [genetic interaction: PMID 23667256]
- zeb1b acts causally upstream of or within regulation of cell-cell adhesion involved in gastrulation [genetic interaction: PMID 23667256]